Ortholog: a disintegrin and metalloproteinase with thrombospondin motifs 3
KEGG ortholog K08619
Symbol: ADAMTS3
EC: 3.4.24.-

[Diseases]
- Hennekam lymphangiectasia-lymphedema syndrome (H02169)

[Functional classification]
- KEGG Orthology (KO) > Brite Hierarchies > Protein families: metabolism > Peptidases and inhibitors
- Peptidases and inhibitors > Metallo peptidases > Family M12: astacin/adamalysin family

[Genes in model organisms]
- Homo sapiens (human): ADAMTS3
- Mus musculus (house mouse): Adamts3
- Rattus norvegicus (rat): Adamts3
- Danio rerio (zebrafish): adamts3

[References]
- Jones GC and Riley GP. ADAMTS proteinases: a multi-domain, multi-functional family with roles in extracellular matrix turnover and arthritis. Arthritis Res Ther 7:160-9 (2005) doi:10.1186/ar1783
- Brouillard P et al. Loss of ADAMTS3 activity causes Hennekam lymphangiectasia-lymphedema syndrome 3. Hum Mol Genet 26:4095-4104 (2017) doi:10.1093/hmg/ddx297
